Pathway: coenzyme A biosynthesis
Organism: Francisella tularensis subsp. novicida (strain ATCC 15482 / CCUG 33449 / U112)

Class: Cofactor biosynthesis

Sub-pathway: CoA from (R)-pantothenate
Step 4 of 5: Phosphopantetheine adenylyltransferase, gene coaD (FTN_0754), UniProt A0Q5Y0, EC 2.7.7.3
  (R)-4'-phosphopantetheine + ATP + H(+) = 3'-dephospho-CoA + diphosphate [RHEA:19801]
  Cofactors: Mg(2+)
  Location: Cytoplasm
  Function: Reversibly transfers an adenylyl group from ATP to 4'-phosphopantetheine, yielding dephospho-CoA (dPCoA) and pyrophosphate.
  Evidence for the pathway: by sequence model
